Estradiol (part 27 of 36)
Homo sapiens, Comparative Toxicogenomics Database, MeSH D004958

- Everolimus inhibits the reaction [Estradiol results in increased phosphorylation of RPS6 protein] (PMID 16033851)
- Tetrachlorodibenzodioxin promotes the reaction [Estradiol results in increased expression of RPS6 mRNA] (PMID 11179685)
- [Estradiol co-treated with TGFB1 protein] results in decreased expression of RPS6KA2 mRNA (PMID 30165855)
- [Estradiol co-treated with Progesterone] results in decreased expression of RPS6KA3 mRNA (PMID 20660070)
- [Estradiol co-treated with Tetrachlorodibenzodioxin] results in decreased expression of RPS6KA3 mRNA (PMID 19619570)
- [Progesterone co-treated with Estradiol] results in decreased expression of RPS6KA5 mRNA (PMID 17404688)
- 2-(4-morpholinyl)-8-phenyl-4H-1-benzopyran-4-one inhibits the reaction [Estradiol results in increased phosphorylation of RPS6KB1 protein] (PMID 31614463)
- [Estradiol co-treated with Bucladesine co-treated with Medroxyprogesterone Acetate] results in increased expression of RPS6KB1 mRNA (PMID 20823114)
- Everolimus inhibits the reaction [Estradiol results in increased phosphorylation of RPS6KB1 protein] (PMID 16033851)
- U 0126 inhibits the reaction [Estradiol results in increased phosphorylation of RPS6KB1 protein] (PMID 31614463)
- [Estradiol co-treated with Bucladesine co-treated with Medroxyprogesterone Acetate] results in decreased expression of RPSA mRNA (PMID 20823114)
- [Estradiol co-treated with Bucladesine co-treated with Medroxyprogesterone Acetate] results in decreased expression of RPSAP12 mRNA (PMID 20823114)
- [Estradiol co-treated with Bucladesine co-treated with Medroxyprogesterone Acetate] results in decreased expression of RPSAP28 mRNA (PMID 20823114)
- [Estradiol co-treated with Bucladesine co-treated with Medroxyprogesterone Acetate] results in decreased expression of RPSAP3 mRNA (PMID 20823114)
- [Estradiol co-treated with Bucladesine co-treated with Medroxyprogesterone Acetate] results in decreased expression of RPSAP31 mRNA (PMID 20823114)
- [Estradiol co-treated with TGFB1 protein] results in increased expression of RRAD mRNA (PMID 30165855)
- [Estradiol co-treated with TGFB1 protein] results in increased expression of RRAS mRNA (PMID 30165855)
- [Estradiol co-treated with TGFB1 protein] results in increased expression of RRBP1 mRNA (PMID 30165855)
- [Progesterone co-treated with Estradiol] results in decreased expression of RRM2 mRNA (PMID 17404688)
- [Estradiol co-treated with TGFB1 protein] results in decreased expression of RSPH1 mRNA (PMID 30165855)
- [Progesterone co-treated with Estradiol] results in decreased expression of RTN3 mRNA (PMID 17404688)
- [Estradiol co-treated with TGFB1 protein] results in decreased expression of RTN4RL1 mRNA (PMID 30165855)
- [Estradiol co-treated with TGFB1 protein] results in decreased expression of RTP4 mRNA (PMID 30165855)
- [Estradiol co-treated with TGFB1 protein] results in increased expression of RUNX1 mRNA (PMID 30165855)
- [Estradiol co-treated with TGFB1 protein] results in increased expression of RUNX1T1 mRNA (PMID 30165855)
- [Estradiol co-treated with Progesterone] results in decreased expression of RUNX2 mRNA (PMID 20660070)
- [Estradiol co-treated with TGFB1 protein] results in increased expression of RUNX2 mRNA (PMID 30165855)
- Fulvestrant inhibits the reaction [Estradiol results in increased expression of RUNX2 mRNA] (PMID 17689939)
- [Estradiol co-treated with TGFB1 protein] results in increased expression of RUSC2 mRNA (PMID 30165855)
- [Estradiol co-treated with Progesterone] results in decreased expression of RXFP1 mRNA (PMID 20660070)
- [Progesterone co-treated with Estradiol] results in decreased expression of RXYLT1 mRNA (PMID 17404688)
- [Estradiol co-treated with Progesterone] results in increased expression of RYR3 mRNA (PMID 20660070)
- [Estradiol co-treated with TGFB1 protein] results in increased expression of S100A11 mRNA (PMID 30165855)
- [Estradiol co-treated with Bucladesine co-treated with Medroxyprogesterone Acetate] results in decreased expression of S100A14 mRNA (PMID 20823114)
- [Estradiol co-treated with Progesterone] results in increased expression of S100A2 mRNA (PMID 20660070)
- [Estradiol co-treated with Tetrachlorodibenzodioxin] results in decreased expression of S100A2 mRNA (PMID 19619570)
- [Progesterone co-treated with Estradiol] results in increased expression of S100A2 mRNA (PMID 17404688)
- [Estradiol co-treated with Tetrachlorodibenzodioxin] results in increased expression of S100A4 mRNA (PMID 19619570)
- Estradiol inhibits the reaction [Fulvestrant results in increased expression of S100A5 mRNA] (PMID 31646340)
- [Estradiol co-treated with Tetrachlorodibenzodioxin] results in decreased expression of S100A6 mRNA (PMID 19619570)
- [Estradiol co-treated with Tetrachlorodibenzodioxin] results in decreased expression of S100A7 mRNA (PMID 19619570)
- [Estradiol co-treated with Tetrachlorodibenzodioxin] results in increased expression of S100A8 mRNA (PMID 19619570)
- [Estradiol co-treated with TGFB1 protein] results in decreased expression of S100A8 mRNA (PMID 30165855)
- [Estradiol co-treated with Tetrachlorodibenzodioxin] results in decreased expression of S100A9 mRNA (PMID 19619570)
- [Estradiol co-treated with TGFB1 protein] results in decreased expression of S100A9 mRNA (PMID 30165855)
- [Estradiol co-treated with Tetrachlorodibenzodioxin] results in increased expression of S100P mRNA (PMID 19619570)
- [Estradiol co-treated with TGFB1 protein] results in decreased expression of S100P mRNA (PMID 30165855)
- [Estradiol co-treated with TGFB1 protein] results in decreased expression of SAA2 mRNA (PMID 30165855)
- [Progesterone co-treated with Estradiol] results in increased expression of SAA2 mRNA (PMID 17404688)
- [Estradiol co-treated with TGFB1 protein] results in decreased expression of SAA4 mRNA (PMID 30165855)
- [Estradiol co-treated with TGFB1 protein] results in increased expression of SACS mRNA (PMID 30165855)
- Estradiol inhibits the reaction [Fulvestrant results in increased expression of SAFB mRNA] (PMID 31646340)
- [Estradiol co-treated with TGFB1 protein] results in decreased expression of SAMD10 mRNA (PMID 30165855)
- [Estradiol co-treated with TGFB1 protein] results in increased expression of SAMD11 mRNA (PMID 30165855)
- [Estradiol co-treated with TGFB1 protein] results in decreased expression of SAMD12 mRNA (PMID 30165855)
- [Estradiol co-treated with TGFB1 protein] results in decreased expression of SAMD13 mRNA (PMID 30165855)
- [Estradiol co-treated with TGFB1 protein] results in increased expression of SAMD4A mRNA (PMID 30165855)
- [Estradiol co-treated with TGFB1 protein] results in decreased expression of SAMD5 mRNA (PMID 30165855)
- [Estradiol co-treated with Tetrachlorodibenzodioxin] results in increased expression of SAMD9 mRNA (PMID 19619570)
- [Estradiol co-treated with TGFB1 protein] results in increased expression of SAMSN1 mRNA (PMID 30165855)
- [Estradiol co-treated with TGFB1 protein] results in increased expression of SANBR mRNA (PMID 30165855)
- [Estradiol co-treated with TGFB1 protein] results in decreased expression of SAPCD2 mRNA (PMID 30165855)
- [Estradiol co-treated with Bucladesine co-treated with Medroxyprogesterone Acetate] results in increased expression of SARAF mRNA (PMID 20823114)
- [Estradiol co-treated with Tetrachlorodibenzodioxin] results in decreased expression of SASH1 mRNA (PMID 19619570)
- [Progesterone co-treated with Estradiol] results in decreased expression of SASH1 mRNA (PMID 17404688)
- [Estradiol co-treated with Norethindrone Acetate] results in increased expression of SBF2 mRNA (PMID 22217510)
- [Estradiol co-treated with Progesterone] results in decreased expression of SBK1 mRNA (PMID 20660070)
- [Estradiol co-treated with Bucladesine co-treated with Medroxyprogesterone Acetate] results in increased expression of SCAMP4 mRNA (PMID 20823114)
- SCAPER gene SNP affects the susceptibility to Estradiol (PMID 25622337)
- Estradiol inhibits the reaction [Ritonavir results in increased expression of SCARB1 protein] (PMID 17879945)
- [Estradiol co-treated with TGFB1 protein] results in increased expression of SCARF2 mRNA (PMID 30165855)
- Estradiol inhibits the reaction [6-(4-chlorophenyl)imidazo(2,1-b)(1,3)thiazole-5-carbaldehyde O-(3,4-dichlorobenzyl)oxime results in decreased expression of SCD1 mRNA] (PMID 21768169)
- Estradiol inhibits the reaction [Phenobarbital results in decreased expression of SCD1 mRNA] (PMID 21768169)
- [Progesterone co-treated with Estradiol] inhibits the reaction [6-(4-chlorophenyl)imidazo(2,1-b)(1,3)thiazole-5-carbaldehyde O-(3,4-dichlorobenzyl)oxime results in decreased expression of SCD1 mRNA] (PMID 21768169)
- [Progesterone co-treated with Estradiol] inhibits the reaction [Phenobarbital results in decreased expression of SCD1 mRNA] (PMID 21768169)
- [Estradiol co-treated with TGFB1 protein] results in decreased expression of SCD5 mRNA (PMID 30165855)
- [Estradiol co-treated with TGFB1 protein] results in decreased expression of SCEL mRNA (PMID 30165855)
- [Estradiol co-treated with TGFB1 protein] results in increased expression of SCG5 mRNA (PMID 30165855)
- [Progesterone co-treated with Estradiol] results in increased expression of SCGB1D1 mRNA (PMID 17404688)
- [Estradiol co-treated with Progesterone] results in increased expression of SCGB1D2 mRNA (PMID 20660070)
- [Progesterone co-treated with Estradiol] results in increased expression of SCGB1D2 mRNA (PMID 17404688)
- [Progesterone co-treated with Estradiol] results in increased expression of SCGB2A1 mRNA (PMID 17404688)
- [Progesterone co-treated with Estradiol] results in increased expression of SCGB2A2 mRNA (PMID 17404688)
- [Estradiol co-treated with Progesterone] results in increased expression of SCIN mRNA (PMID 20660070)
- [Estradiol co-treated with TGFB1 protein] results in increased expression of SCN8A mRNA (PMID 30165855)
- [Estradiol co-treated with Tetrachlorodibenzodioxin] results in increased expression of SCNN1A mRNA (PMID 19619570)
- [Estradiol co-treated with TGFB1 protein] results in decreased expression of SCNN1B mRNA (PMID 30165855)
- [Estradiol co-treated with TGFB1 protein] results in decreased expression of SCNN1G mRNA (PMID 30165855)
- [Estradiol co-treated with Tetrachlorodibenzodioxin] results in decreased expression of SDC2 mRNA (PMID 19619570)
- [Estradiol co-treated with TGFB1 protein] results in decreased expression of SDC2 mRNA (PMID 30165855)
- [Estradiol co-treated with TGFB1 protein] results in increased expression of SDC3 mRNA (PMID 30165855)
- [Estradiol co-treated with Bucladesine co-treated with Medroxyprogesterone Acetate] results in decreased expression of SDCBP mRNA (PMID 20823114)
- [Estradiol co-treated with TGFB1 protein] results in increased expression of SDF2L1 mRNA (PMID 30165855)
- [Estradiol co-treated with TGFB1 protein] results in decreased expression of SDHAF4 mRNA (PMID 30165855)
- [Estradiol co-treated with Progesterone] results in increased expression of SEC14L1 mRNA (PMID 20660070)
- [Progesterone co-treated with Estradiol] results in increased expression of SEC14L1 mRNA (PMID 17404688)
- [Estradiol co-treated with TGFB1 protein] results in increased expression of SEC14L2 mRNA (PMID 30165855)
- [Estradiol co-treated with TGFB1 protein] results in increased expression of SEC24D mRNA (PMID 30165855)
- [Estradiol co-treated with TGFB1 protein] results in decreased expression of SECTM1 mRNA (PMID 30165855)
- [Progesterone co-treated with Estradiol] results in increased expression of SECTM1 mRNA (PMID 17404688)
- [Progesterone co-treated with Estradiol] results in increased expression of SELE mRNA (PMID 20226447)
- [Estradiol co-treated with TGFB1 protein] results in decreased expression of SELENBP1 mRNA (PMID 30165855)
- [Estradiol co-treated with Norethindrone Acetate] results in increased expression of SELENOK mRNA (PMID 22217510)
- [Estradiol co-treated with TGFB1 protein] results in increased expression of SELENOM mRNA (PMID 30165855)
- [Estradiol co-treated with Tetrachlorodibenzodioxin] results in decreased expression of SELENOP mRNA (PMID 19619570)
- [Estradiol co-treated with Tetrachlorodibenzodioxin] results in increased expression of SELL mRNA (PMID 19619570)
- [Estradiol co-treated with Bucladesine co-treated with Medroxyprogesterone Acetate] results in increased expression of SEMA3A mRNA (PMID 20823114)
- [Estradiol co-treated with TGFB1 protein] results in decreased expression of SEMA3A mRNA (PMID 30165855)
- [Estradiol co-treated with Progesterone] results in decreased expression of SEMA3B mRNA (PMID 20660070)
- [Estradiol co-treated with Tetrachlorodibenzodioxin] results in decreased expression of SEMA3B mRNA (PMID 19619570)
- [Estradiol co-treated with TGFB1 protein] results in decreased expression of SEMA3B mRNA (PMID 30165855)
- [Estradiol co-treated with Progesterone] results in increased expression of SEMA3C mRNA (PMID 20660070)
- [Estradiol co-treated with TGFB1 protein] results in increased expression of SEMA3C mRNA (PMID 30165855)
- [Estradiol co-treated with TGFB1 protein] results in decreased expression of SEMA3E mRNA (PMID 30165855)
- [Estradiol co-treated with Norethindrone Acetate] results in increased expression of SEMA4A mRNA (PMID 22217510)
- [Estradiol co-treated with TGFB1 protein] results in decreased expression of SEMA4A mRNA (PMID 30165855)
- [Estradiol co-treated with Progesterone] results in increased expression of SEMA4D mRNA (PMID 20660070)
- [Estradiol co-treated with TGFB1 protein] results in decreased expression of SEMA4D mRNA (PMID 30165855)
- [Estradiol co-treated with TGFB1 protein] results in decreased expression of SEMA5B mRNA (PMID 30165855)
- [Estradiol co-treated with TGFB1 protein] results in decreased expression of SEMA6B mRNA (PMID 30165855)
- [Estradiol co-treated with TGFB1 protein] results in increased expression of SEMA7A mRNA (PMID 30165855)
- [Estradiol co-treated with Bucladesine co-treated with Medroxyprogesterone Acetate] results in decreased expression of SEPTIN11 mRNA (PMID 20823114)
- [Estradiol co-treated with TGFB1 protein] results in increased expression of SEPTIN5 mRNA (PMID 30165855)
- [Estradiol co-treated with Tetrachlorodibenzodioxin] results in decreased expression of SERPINA1 mRNA (PMID 19619570)
- [Estradiol co-treated with Tetrachlorodibenzodioxin] results in decreased expression of SERPINA3 mRNA (PMID 19619570)
- [Estradiol co-treated with TGFB1 protein] results in decreased expression of SERPINA3 mRNA (PMID 30165855)
- [Progesterone co-treated with Estradiol] results in increased expression of SERPINA3 mRNA (PMID 17404688)
- Raloxifene Hydrochloride inhibits the reaction [Estradiol results in increased expression of SERPINA3 mRNA] (PMID 21185374)
- [Estradiol co-treated with Tetrachlorodibenzodioxin] results in decreased expression of SERPINA5 mRNA (PMID 19619570)
- [Estradiol co-treated with Norethindrone Acetate] results in increased expression of SERPINB1 mRNA (PMID 22217510)
- [Estradiol co-treated with TGFB1 protein] results in decreased expression of SERPINB13 mRNA (PMID 30165855)
- [Estradiol co-treated with TGFB1 protein] results in decreased expression of SERPINB2 mRNA (PMID 30165855)
- [Progesterone co-treated with Estradiol] results in decreased expression of SERPINB2 mRNA (PMID 17404688)
- [Estradiol co-treated with TGFB1 protein] results in decreased expression of SERPINB3 mRNA (PMID 30165855)
- [Estradiol co-treated with TGFB1 protein] results in decreased expression of SERPINB4 mRNA (PMID 30165855)
- [Estradiol co-treated with Tetrachlorodibenzodioxin] results in decreased expression of SERPINB5 mRNA (PMID 19619570)
- [Estradiol co-treated with TGFB1 protein] results in increased expression of SERPINB5 mRNA (PMID 30165855)
- [Progesterone co-treated with Estradiol] results in decreased expression of SERPINB5 mRNA (PMID 17404688)
- [Estradiol co-treated with TGFB1 protein] results in increased expression of SERPINB7 mRNA (PMID 30165855)
- [Estradiol co-treated with Progesterone] results in decreased expression of SERPINB9 mRNA (PMID 20660070)
- [Estradiol co-treated with TGFB1 protein] results in decreased expression of SERPINB9 mRNA (PMID 30165855)
- Fulvestrant inhibits the reaction [Estradiol results in increased expression of SERPINB9 mRNA] (PMID 17237823)
- Raloxifene Hydrochloride inhibits the reaction [Estradiol results in increased expression of SERPINB9 mRNA] (PMID 17237823)
- [Estradiol co-treated with Norethindrone Acetate] results in decreased expression of SERPINC1 protein (PMID 17393018)
- [Estradiol co-treated with Norethindrone Acetate] results in decreased expression of SERPINE1 protein (PMID 17393018)
- [Estradiol co-treated with Tetrachlorodibenzodioxin] results in decreased expression of SERPINE1 mRNA (PMID 19619570)
- [Estradiol co-treated with TGFB1 protein] results in increased expression of SERPINE1 mRNA (PMID 30165855)
- [Progesterone co-treated with Estradiol] results in increased expression of SERPINE1 mRNA (PMID 17404688)
- [Estradiol co-treated with Tetrachlorodibenzodioxin] results in decreased expression of SERPINE2 mRNA (PMID 19619570)
- [Estradiol co-treated with TGFB1 protein] results in increased expression of SERPINE2 mRNA (PMID 30165855)
- [Estradiol co-treated with TGFB1 protein] results in decreased expression of SERPINF1 mRNA (PMID 30165855)
- [Estradiol co-treated with TGFB1 protein] results in decreased expression of SERPINI1 mRNA (PMID 30165855)
- [Estradiol co-treated with TGFB1 protein] results in decreased expression of SERTAD2 mRNA (PMID 30165855)
- [Estradiol co-treated with TGFB1 protein] results in decreased expression of SESN1 mRNA (PMID 30165855)
- [Estradiol co-treated with Progesterone] results in decreased expression of SESN3 mRNA (PMID 20660070)
- [Estradiol co-treated with TGFB1 protein] results in decreased expression of SESN3 mRNA (PMID 30165855)
- [Estradiol co-treated with Progesterone] results in decreased expression of SET mRNA (PMID 21453500)
- [Estradiol co-treated with TGFB1 protein] results in increased expression of SETBP1 mRNA (PMID 30165855)
- [Estradiol co-treated with TGFB1 protein] results in increased expression of SEZ6L2 mRNA (PMID 30165855)
- [Estradiol co-treated with Medroxyprogesterone Acetate co-treated with Bucladesine co-treated with Decitabine] results in increased expression of SFN mRNA (PMID 22534328)
- [Estradiol co-treated with Medroxyprogesterone Acetate co-treated with Bucladesine] results in increased expression of SFN protein (PMID 22534328)
- [Estradiol co-treated with TGFB1 protein] results in decreased expression of SFXN2 mRNA (PMID 30165855)
- [Estradiol co-treated with Progesterone] results in decreased expression of SGCD mRNA (PMID 20660070)
- [Estradiol co-treated with Tetrachlorodibenzodioxin] results in increased expression of SGCG mRNA (PMID 19619570)
- [Estradiol co-treated with Progesterone] results in decreased expression of SGIP1 mRNA (PMID 20660070)
- [Estradiol co-treated with Tetrachlorodibenzodioxin] results in decreased expression of SGK1 mRNA (PMID 19619570)
- [Estradiol co-treated with TGFB1 protein] results in increased expression of SGK1 mRNA (PMID 30165855)
- Estradiol inhibits the reaction [8-Bromo Cyclic Adenosine Monophosphate results in increased expression of SGK1 mRNA] (PMID 21056929)
- Fulvestrant inhibits the reaction [Estradiol results in increased expression of SGK1 mRNA] (PMID 33405908)
- Tamoxifen inhibits the reaction [Estradiol results in increased expression of SGK1 mRNA] (PMID 24758408)
- [Estradiol co-treated with TGFB1 protein] results in decreased expression of SGPP2 mRNA (PMID 30165855)
- [Estradiol co-treated with TGFB1 protein] results in decreased expression of SGSH mRNA (PMID 30165855)
- [Estradiol co-treated with Progesterone] results in decreased expression of SH2D1B mRNA (PMID 20660070)
- [Estradiol co-treated with TGFB1 protein] results in increased expression of SH2D2A mRNA (PMID 30165855)
- [Estradiol co-treated with TGFB1 protein] results in increased expression of SH3BGRL3 mRNA (PMID 30165855)
- [Estradiol co-treated with TGFB1 protein] results in decreased expression of SH3D21 mRNA (PMID 30165855)
- [Estradiol co-treated with TGFB1 protein] results in increased expression of SH3GL3 mRNA (PMID 30165855)
- [Estradiol co-treated with TGFB1 protein] results in increased expression of SH3KBP1 mRNA (PMID 30165855)
- [Estradiol co-treated with TGFB1 protein] results in increased expression of SH3PXD2A mRNA (PMID 30165855)
- [Estradiol co-treated with TGFB1 protein] results in increased expression of SH3RF1 mRNA (PMID 30165855)
- [Estradiol co-treated with TGFB1 protein] results in increased expression of SH3RF3 mRNA (PMID 30165855)
- [Estradiol co-treated with TGFB1 protein] results in increased expression of SH3TC2 mRNA (PMID 30165855)
- [Estradiol co-treated with TGFB1 protein] results in decreased expression of SH3YL1 mRNA (PMID 30165855)
- [Estradiol co-treated with TGFB1 protein] results in increased expression of SHANK3 mRNA (PMID 30165855)
- Copper promotes the reaction [Estradiol results in increased expression of SHBG mRNA] (PMID 19685012)
- Estradiol promotes the reaction [Copper affects the expression of SHBG mRNA] (PMID 19685012)
- Estradiol binds to and results in increased phosphorylation of SHC1 protein (PMID 16024245)
- [Estradiol co-treated with Progesterone] results in decreased expression of SHC4 mRNA (PMID 20660070)
- 4-(2-aminoethyl)benzenesulfonylfluoride inhibits the reaction [[Estradiol co-treated with Progesterone] results in decreased expression of SHH mRNA] (PMID 20660070)
- [Estradiol co-treated with Progesterone] results in decreased expression of SHH mRNA (PMID 20660070)
- N-(2(R)-2-(hydroxamidocarbonylmethyl)-4-methylpentanoyl)-L-tryptophan methylamide inhibits the reaction [[Estradiol co-treated with Progesterone] results in decreased expression of SHH mRNA] (PMID 20660070)
- U 0126 promotes the reaction [[Estradiol co-treated with Progesterone] results in decreased expression of SHH mRNA] (PMID 20660070)
- [Raloxifene Hydrochloride co-treated with Estradiol] results in increased expression of SHISA2 mRNA (PMID 21185374)
- [Estradiol co-treated with TGFB1 protein] results in increased expression of SHISAL1 mRNA (PMID 30165855)
- [Estradiol co-treated with Norethindrone Acetate] results in increased expression of SHKBP1 mRNA (PMID 22217510)
- [Estradiol co-treated with TGFB1 protein] results in increased expression of SHOX2 mRNA (PMID 30165855)
- [Estradiol co-treated with TGFB1 protein] results in increased expression of SHROOM1 mRNA (PMID 30165855)
- [Estradiol co-treated with TGFB1 protein] results in increased expression of SHROOM4 mRNA (PMID 30165855)
- [Estradiol co-treated with Tetrachlorodibenzodioxin] results in decreased expression of SIAH2 mRNA (PMID 19619570)
- [Estradiol co-treated with TGFB1 protein] results in decreased expression of SIDT1 mRNA (PMID 30165855)
- [Estradiol co-treated with TGFB1 protein] results in decreased expression of SIGIRR mRNA (PMID 30165855)
- [Estradiol co-treated with Progesterone] results in decreased expression of SIGLEC15 mRNA (PMID 20660070)
- [Progesterone co-treated with Estradiol] results in decreased expression of SIGLEC15 mRNA (PMID 17404688)
- [Estradiol co-treated with TGFB1 protein] results in increased expression of SIK1 mRNA (PMID 30165855)
- [Estradiol co-treated with TGFB1 protein] results in increased expression of SIPA1L1 mRNA (PMID 30165855)
- [Estradiol co-treated with Norethindrone Acetate] results in increased expression of SIPA1L2 mRNA (PMID 22217510)
- Progesterone inhibits the reaction [Estradiol results in increased expression of SIPA1L2 mRNA] (PMID 21795739)
- [Estradiol co-treated with Norethindrone Acetate] results in increased expression of SIRPA mRNA (PMID 22217510)
- [Estradiol co-treated with Progesterone] results in decreased expression of SIRPA mRNA (PMID 20660070)
- [Estradiol co-treated with TGFB1 protein] results in increased expression of SIRPA mRNA (PMID 30165855)
- [Estradiol co-treated with Bucladesine co-treated with Medroxyprogesterone Acetate] results in decreased expression of SIRPB1 mRNA (PMID 20823114)
- [Estradiol co-treated with Norethindrone Acetate] results in increased expression of SIRPB1 mRNA (PMID 22217510)
- [Estradiol co-treated with Norethindrone Acetate] results in increased expression of SIRPB2 mRNA (PMID 22217510)
- Estradiol inhibits the reaction [Hydrogen Peroxide results in decreased expression of SIRT1 protein] (PMID 36567042)
- [Estradiol co-treated with Norethindrone Acetate] results in increased expression of SKAP2 mRNA (PMID 22217510)
- [Estradiol co-treated with TGFB1 protein] results in increased expression of SKI mRNA (PMID 30165855)
- [Estradiol co-treated with TGFB1 protein] results in increased expression of SKIL mRNA (PMID 30165855)
- Fulvestrant inhibits the reaction [Estradiol results in increased expression of SKIL protein] (PMID 26407941)
- Genistein inhibits the reaction [Estradiol results in increased expression of SKIL protein] (PMID 26407941)
- [Estradiol co-treated with TGFB1 protein] results in decreased expression of SKP2 mRNA (PMID 30165855)
- lactacystin inhibits the reaction [Estradiol results in increased expression of SKP2 protein] (PMID 23029392)
- [Progesterone co-treated with Estradiol] results in decreased expression of SKP2 protein (PMID 23029392)
- SKP2 protein results in increased susceptibility to Estradiol (PMID 23029392)
- [Estradiol co-treated with Norethindrone Acetate] results in increased expression of SLA mRNA (PMID 22217510)
- [Estradiol co-treated with TGFB1 protein] results in increased expression of SLA mRNA (PMID 30165855)
- [Estradiol co-treated with TGFB1 protein] results in decreased expression of SLAIN1 mRNA (PMID 30165855)
- [Estradiol co-treated with TGFB1 protein] results in increased expression of SLAMF8 mRNA (PMID 30165855)
- [Estradiol co-treated with TGFB1 protein] results in increased expression of SLAMF9 mRNA (PMID 30165855)
- Copper promotes the reaction [Estradiol results in increased expression of SLC11A2 mRNA] (PMID 19685012)
- Estradiol inhibits the reaction [Copper results in decreased expression of SLC11A2 protein] (PMID 19685012)
- Estradiol promotes the reaction [Copper affects the expression of SLC11A2 mRNA] (PMID 19685012)
- [Estradiol co-treated with Tetrachlorodibenzodioxin] results in increased expression of SLC12A2 mRNA (PMID 19619570)
- [Estradiol co-treated with TGFB1 protein] results in increased expression of SLC12A5 mRNA (PMID 30165855)
- [Estradiol co-treated with Norethindrone Acetate] results in increased expression of SLC12A6 mRNA (PMID 22217510)
- [Estradiol co-treated with TGFB1 protein] results in increased expression of SLC13A5 mRNA (PMID 30165855)
- [Progesterone co-treated with Estradiol] results in decreased expression of SLC14A1 mRNA (PMID 17404688)
- [Estradiol co-treated with Progesterone] results in decreased expression of SLC15A1 mRNA (PMID 20660070)
- [Estradiol co-treated with Progesterone] results in increased expression of SLC15A2 mRNA (PMID 20660070)
- [Progesterone co-treated with Estradiol] results in increased expression of SLC15A2 mRNA (PMID 17404688)
- [Estradiol co-treated with Tetrachlorodibenzodioxin] results in decreased expression of SLC16A1 mRNA (PMID 19619570)
- [Estradiol co-treated with TGFB1 protein] results in decreased expression of SLC16A12 mRNA (PMID 30165855)
- [Estradiol co-treated with TGFB1 protein] results in decreased expression of SLC16A14 mRNA (PMID 30165855)
- [Estradiol co-treated with Tetrachlorodibenzodioxin] results in increased expression of SLC16A4 mRNA (PMID 19619570)
- [Estradiol co-treated with TGFB1 protein] results in decreased expression of SLC16A4 mRNA (PMID 30165855)
- [Estradiol co-treated with Progesterone] results in decreased expression of SLC16A6 mRNA (PMID 20660070)
- [Estradiol co-treated with TGFB1 protein] results in decreased expression of SLC16A6 mRNA (PMID 30165855)
- [Progesterone co-treated with Estradiol] results in decreased expression of SLC16A6 mRNA (PMID 17404688)
- [Estradiol co-treated with Norethindrone Acetate] results in decreased expression of SLC16A7 mRNA (PMID 22217510)
- [Estradiol co-treated with Tetrachlorodibenzodioxin] results in increased expression of SLC16A7 mRNA (PMID 19619570)
- [Estradiol co-treated with TGFB1 protein] results in decreased expression of SLC16A7 mRNA (PMID 30165855)
- [Estradiol co-treated with TGFB1 protein] results in increased expression of SLC17A7 mRNA (PMID 30165855)
- [Estradiol co-treated with TGFB1 protein] results in increased expression of SLC19A2 mRNA (PMID 30165855)
- [Estradiol co-treated with TGFB1 protein] results in decreased expression of SLC19A3 mRNA (PMID 30165855)
- [Estradiol co-treated with Progesterone] results in decreased expression of SLC1A1 mRNA (PMID 20660070)
- [Estradiol co-treated with Tetrachlorodibenzodioxin] results in decreased expression of SLC1A1 mRNA (PMID 19619570)
- [Estradiol co-treated with TGFB1 protein] results in decreased expression of SLC1A1 mRNA (PMID 30165855)
- [Estradiol co-treated with Progesterone] results in increased expression of SLC1A3 mRNA (PMID 20660070)
- Estradiol inhibits the reaction [SLC22A1 protein results in increased uptake of 1-Methyl-4-phenylpyridinium] (PMID 12110607)
- [Estradiol co-treated with TGFB1 protein] results in increased expression of SLC22A15 mRNA (PMID 30165855)
- [Estradiol co-treated with TGFB1 protein] results in increased expression of SLC22A17 mRNA (PMID 30165855)
- [Estradiol co-treated with TGFB1 protein] results in decreased expression of SLC22A23 mRNA (PMID 30165855)
